Reaction: NAD(P) + butane-1,4-diol = NAD(P)H + 4-hydroxybutyraldehyde
Not balanced or not checked.
Compounds:
- NAD(P) (MNXM137; metacycM:NAD-P-OR-NOP), C21H25N7O14P2*, charge -1, SMILES [*]O[C@@H]1[C@H](O)[C@@H](COP(=O)([O-])OP(=O)([O-])OC[C@H]2O[C@@H]([N+]3=CC=CC(C(N)=O)=C3)[C@H](O)[C@@H]2O)O[C@H]1N1C=NC2=C(N)N=CN=C21
- butane-1,4-diol (MNXM16407; chebi:41189), C4H10O2, charge 0, SMILES OCCCCO
- NAD(P)H (MNXM162231; metacycM:NADH-P-OR-NOP), C21H26N7O14P2*, charge -2, SMILES [*]O[C@@H]1[C@H](O)[C@@H](COP(=O)([O-])OP(=O)([O-])OC[C@H]2O[C@@H](N3C=CCC(C(N)=O)=C3)[C@H](O)[C@@H]2O)O[C@H]1N1C=NC2=C1N=CN=C2N
- 4-hydroxybutyraldehyde (MNXM37518; metacycM:CPD-13555), C4H8O2, charge 0, SMILES O=CCCCO

The same reaction in each source database:
- MetaCyc: 4-hydroxybutyraldehyde + NAD(P)H + H+ = 1,4-butanediol + NAD(P)+
- ModelSEED: H+ + 4-hydroxybutanal + NADH-P-OR-NOP = 1,4 butylene glycol + NAD-P-OR-NOP

Names: 4-hydroxybutanal dehydrogenase; RXN-12595.c
EC numbers: 1.1.1; 1.1.1.-
Source identifiers: MetaCyc RXN-12595, ModelSEED rxn23029
MetaNetX MNXR117650
